EC 2.3.1.41: beta-ketoacyl-[acyl-carrier-protein] synthase I

Other names: 3-ketoacyl-acyl carrier protein synthase; 3-oxoacyl-[acyl-carrier-protein] synthase; acyl-malonyl(acyl-carrier-protein)-condensing enzyme; acyl-malonyl acyl carrier protein-condensing enzyme; beta-ketoacyl-[acyl carrier protein] synthase; beta-ketoacyl-ACP synthase I; beta-ketoacyl-ACP synthetase; beta-ketoacyl acyl carrier protein synthase; beta-ketoacyl-acyl carrier protein synthetase; beta-ketoacylsynthase; beta-ketoacyl synthetase; condensing enzyme; fatty acid condensing enzyme; KAS I
Class: Transferases (EC 2.-.-.-) > Acyltransferases (EC 2.3.-.-) > Transferring groups other than amino-acyl groups (EC 2.3.1.-)
Reaction catalysed:
- a fatty acyl-[ACP] + malonyl-[ACP] + H(+) = a 3-oxoacyl-[ACP] + holo-[ACP] + CO2
Rhea reactions: a fatty acyl-[ACP] + malonyl-[ACP] + H(+) = a 3-oxoacyl-[ACP] + holo-[ACP] + CO2 (RHEA:22836)
Comments:
- Responsible for the chain-elongation step of dissociated (type II) fatty-acid biosynthesis, i.e. the addition of two C atoms to the fatty-acid chain.
- Escherichia coli mutants that lack this enzyme are deficient in unsaturated fatty acids.
- Can use fatty acyl thioesters of ACP (C2 to C16) as substrates, as well as fatty acyl thioesters of Co-A (C4 to C16).
- The substrate specificity is very similar to that of EC 2.3.1.179 with the exception that the latter enzyme is far more active with palmitoleoyl-ACP (C16Delta(9)) as substrate, allowing the organism to regulate its fatty-acid composition with changes in temperature.
Cofactors recorded on its proteins: pantetheine 4'-phosphate (3)
Pathways recorded on its proteins:
- Lipid metabolism; fatty acid biosynthesis (19)
- Secondary metabolite biosynthesis (5)
- Mycotoxin biosynthesis (3)
- Mycotoxin biosynthesis; aflatoxin biosynthesis (1)
- Mycotoxin biosynthesis; sterigmatocystin biosynthesis (1)
- Mycotoxin biosynthesis; HC-toxin biosynthesis (1)

Swiss-Prot proteins (41 in 32 organisms):
- Arabidopsis thaliana (Mouse-ear cress): KAS1 (P52410), KAS2 (Q9C9P4), KAS (Q8L3X9)
- Aspergillus nidulans (Emericella nidulans): fasA (P78615)
- Aspergillus nidulans (strain FGSC A4 / ATCC 38163 / CBS 112.46 / NRRL 194 / M139) (Emericella nidulans): atnF (Q5AV00), pkiB (Q5B7V0), stcJ (Q00681)
- Aspergillus oryzae (strain ATCC 42149 / RIB 40) (Yellow koji mold): oryfasA (Q2TXF0)
- Aspergillus parasiticus (strain ATCC 56775 / NRRL 5862 / SRRC 143 / SU-1): aflA (Q8TGA2)
- Bos taurus (Bovine): FASN (Q71SP7), OXSM (Q0VCA7)
- Buchnera aphidicola subsp. Acyrthosiphon pisum (strain APS) (Acyrthosiphon pisum symbiotic bacterium): fabB (P57193)
- Buchnera aphidicola subsp. Baizongia pistaciae (strain Bp): fabB (Q89AY4)
- Buchnera aphidicola subsp. Schizaphis graminum (strain Sg): fabB (Q8KA28)
- Candida albicans (Yeast): FAS2 (P43098)
- Cochliobolus carbonum (Maize leaf spot fungus) (Bipolaris zeicola): TOXH (S5NIA2)
- Dothistroma septosporum (Red band needle blight fungus) (Mycosphaerella pini): hexA (A7TUG9)
- Dothistroma septosporum (strain NZE10 / CBS 128990) (Red band needle blight fungus) (Mycosphaerella pini): hexA (M2YJJ3)
- Escherichia coli (strain K12): fabB (P0A953)
- Escherichia coli O6:H1 (strain CFT073 / ATCC 700928 / UPEC): fabB (P0A954)
- Gallus gallus (Chicken): FASN (P12276)
- Gibberella fujikuroi (strain CBS 195.34 / IMI 58289 / NRRL A-6831) (Bakanae and foot rot disease fungus) (Fusarium fujikuroi): apf5 (S0DL59)
- Gibberella zeae (strain ATCC MYA-4620 / CBS 123657 / FGSC 9075 / NRRL 31084 / PH-1) (Wheat head blight fungus) (Fusarium graminearum): FG00036 (I1R9A6)
- Haemophilus influenzae (strain ATCC 51907 / DSM 11121 / KW20 / Rd): fabB (P43710)
- Homo sapiens (Human): FASN (P49327), OXSM (Q9NWU1)
- Hordeum vulgare (Barley): KAS12 (P23902)
- Lachancea kluyveri (Yeast) (Saccharomyces kluyveri): FAS2 (Q765N2)
- Lodderomyces parapsilosis (strain CDC 317 / ATCC MYA-4646) (Yeast) (Candida parapsilosis): FAS2 (G8BAW7)
- Monascus ruber (Mold): pigJ (A0A1D5AG16)
- Mus musculus (Mouse): Fasn (P19096), Oxsm (Q9D404)
- Mycobacterium bovis (strain ATCC BAA-935 / AF2122/97): pks15/1 (Q7TXK8)
- Mycobacterium marinum (strain ATCC BAA-535 / M): pks15/1 (B2HIL7)
- Penicillium patulum (Penicillium griseofulvum): FAS2 (P15368)
- Pseudomonas aeruginosa (strain UCBPP-PA14): fabB (Q02K94)
- Rattus norvegicus (Rat): Fasn (P12785)
- Saccharomyces cerevisiae (strain ATCC 204508 / S288c) (Baker's yeast): CEM1 (P39525), FAS2 (P19097)
- Schizosaccharomyces pombe (strain 972 / ATCC 24843) (Fission yeast): fas2 (Q10289), SPBC887.13c (O94297)
